Defective cleavage of FV variant at a.a.534

Organism: Homo sapiens
Source: Reactome R-HSA-9930449

Factor V Leiden (the most common) and Factor V Bonn thrombophilias are inherited conditions caused by the missense variants FV R534Q and FV A540V, respectively. These genetic mutations lead to resistance to activated protein C (APC), impairing its ability to inactivate factor Va (FVa) by cleaving it at residue R534 (Bertina RM et al., 1994; van Stralen KJ et al., 2008; Pezeshkpoor B et al., 2016). The defective cleavage of these FV variants may also interfere with APC-mediated inactivation of factor VIIIa (FVIIIa), where non-activated but APC-cleaved FV functions as an APC cofactor (Váradi K et al., 1996; Pezeshkpoor B et al., 2016). In addition to APC resistance, FVa Bonn (A540V) exhibits increased affinity for factor Xa (FXa) (Pezeshkpoor B et al., 2016), which diminishes APC-mediated cleavage at R534, as FXa and APC share a common exosite on FV (reviewed by Bernardi F, 2016). These conditions result in prolonged FVa activity, enhanced function of the prothrombinase FVa:FXa complex, and sustained thrombin generation, which may increase the risk of developing deep venous thrombosis in individuals carrying the FV Leiden or FV Bonn mutation (reviewed by Pastori et al., 1999; Perez-Pujol S et al., 2012; van Cott EM et al., 2016; Albagoush SA et al., 2023; Moore GW et al., 2023).
References, PMID: 18617648, 36695379, 27090446, 30521223, 20301542, 8164741, 27170580, 22666576, 8865533, 26492443

Parent pathway: Defective FV causes thrombophilia

Steps:

(1) F5 R534Q, A540V is not cleaved by activated protein C
Failed reaction: it does not take place, and no products form. Normal inputs: FV R534Q, FV A540V
Compartment: extracellular region
Defective catalyst: Activated protein C:Protein S [plasma membrane], lacking its normal serine-type endopeptidase activity (active unit: Activated protein C) (EC 3.4.21.-)
Under normal physiological conditions, activated protein C (APC) regulates clotting by cleaving factor Va (FVa) at R534 and R334, preventing excessive clot formation. FV R534Q (FV Leiden) and FV A540V (FV Bonn) variants are resistant to APC, impairing its ability to inactivate FVa by cleaving it at residue R534 (Bertina RM et al., 1994; van Stralen KJ et al., 2008; Pezeshkpoor B et al., 2016). The defective cleavage of these FV variants may also interfere with APC-mediated inactivation of factor VIIIa (FVIIIa), where non-activated but APC-cleaved FV functions as an APC cofactor (Váradi K et al., 1996; Pezeshkpoor B et al., 2016). In addition to APC resistance, FVa Bonn (A540V) exhibits increased affinity for factor Xa (FXa) (Pezeshkpoor B et al., 2016), which diminishes APC-mediated cleavage at R534, as FXa and APC share a common exosite on FV (reviewed by Bernardi F, 2016). These conditions may lead to prolonged FVa (and FVIII) activity, enhanced function of the prothrombinase FVa:FXa complex, and sustained thrombin generation, which may increase the risk of developing abnormal blood clots causing venous thromboembolism (VTE) in individuals carrying the FV Leiden or FV Bonn mutation (reviewed by Pastori et al., 1999; Perez-Pujol S et al., 2012; van Cott EM et al., 2016; Albagoush SA et al., 2023; Moore GW et al., 2023).
Where:
  FV R534Q, FV A540V = any of F5 A540V (29-737), F5 R534Q (29-737)
  Activated protein C:Protein S = complex of Activated protein C, 11xCbxE-PROS1
  Activated protein C = complex of 8xCbxE-3D-PROC(43-197), Ca2+, PROC(212-461)
  8xCbxE-3D-PROC(43-197): with L-gamma-carboxyglutamic acid at 71, L-gamma-carboxyglutamic acid at 68, L-gamma-carboxyglutamic acid at 67, L-gamma-carboxyglutamic acid at 62, L-gamma-carboxyglutamic acid at 61, L-gamma-carboxyglutamic acid at 58, L-gamma-carboxyglutamic acid at 56, L-gamma-carboxyglutamic acid at 49, (2S,3R)-3-hydroxyaspartic acid at 113
  11xCbxE-PROS1: with L-gamma-carboxyglutamic acid at 77, L-gamma-carboxyglutamic acid at 73, L-gamma-carboxyglutamic acid at 70, L-gamma-carboxyglutamic acid at 67, L-gamma-carboxyglutamic acid at 66, L-gamma-carboxyglutamic acid at 61, L-gamma-carboxyglutamic acid at 60, L-gamma-carboxyglutamic acid at 57, L-gamma-carboxyglutamic acid at 55, L-gamma-carboxyglutamic acid at 48, L-gamma-carboxyglutamic acid at 47
References, PMID: 18617648, 36695379, 27090446, 30521223, 20301542, 8164741, 27170580, 22666576, 8865533, 26492443

Participating genes (3): F5, PROC, PROS1